Organism: Mus musculus

Ligands in cell-cell communication lists:
Gpr15lg (Protein GPR15LG): listed by ConnectomeDB2025, OmniPath ligrecextra; inferred from the human pair; stimulation; PMID 38918398, 40394646, 28900043, 31675498
Adcyap1 (Pituitary adenylate cyclase-activating polypeptide): listed by NicheNet v1; predicted
Adm (Pro-adrenomedullin): listed by NicheNet v1; predicted
Adm2 (Protein ADM2): listed by NicheNet v1; predicted
Avp (Vasopressin-neurophysin 2-copeptin): listed by NicheNet v1; predicted
Calca (Calcitonin gene-related peptide 1): listed by NicheNet v1; predicted
Calcb (Calcitonin gene-related peptide 2): listed by NicheNet v1; predicted
Cga (Glycoprotein hormones alpha chain): listed by NicheNet v1; predicted
Crh (Corticotropin-releasing hormone): listed by NicheNet v1; predicted
Fshb (Follitropin subunit beta): listed by NicheNet v1; predicted
Gcg (Pro-glucagon): listed by NicheNet v1; predicted
Ghrh (Somatoliberin): listed by NicheNet v1; predicted
Gip (Gastric inhibitory polypeptide): listed by NicheNet v1; predicted
Iapp (Islet amyloid polypeptide): listed by NicheNet v1; predicted
Insl3 (Insulin-like 3): listed by NicheNet v1; predicted
Lhb (Lutropin subunit beta): listed by NicheNet v1; predicted
Pomc (Pro-opiomelanocortin): listed by NicheNet v1; predicted
Pth (Parathyroid hormone): listed by NicheNet v1; predicted
Pthlh (Parathyroid hormone-related protein): listed by NicheNet v1; predicted
Rln1 (Prorelaxin 1): listed by NicheNet v1; predicted
Rln3 (Relaxin-3): listed by NicheNet v1; predicted
Sct (Secretin): listed by NicheNet v1; predicted
Tshb (Thyrotropin subunit beta): listed by NicheNet v1; predicted
Vip (VIP peptides): listed by NicheNet v1; predicted

Receptor: Gpr15
Protein name: G protein-coupled receptor 15